13-methyl-3-hydroxy-tetra-decanoyl-ACP (cpd11538) in ModelSEED biochemistry

formula C26H49N2O9PRS, charge -1, mass 597.0

Formed in:
- NADPH + H+ + 13-methyl-3-oxo-tetra-decanoyl-ACP <=> NADP + 13-methyl-3-hydroxy-tetra-decanoyl-ACP (rxn05401, EC 1.1.1.0)
Consumed in:
- 13-methyl-3-hydroxy-tetra-decanoyl-ACP <=> H2O + 13-methyl-trans-tetra-dec-2-enoyl-ACP (rxn05402, EC 4.2.1.0)